2-methylbutanamine + NADP(+) + H2O = 2-methylbutanal + NH4(+) + NADPH + H(+)
Rhea reaction RHEA:76959

Left side:
- 2-methylbutanamine [2-methylbutan-1-aminium]: CHEBI:195482; formula C5H14N, charge 1; SMILES CCC(C)C[NH3+]
- NADP(+) [NADP(3−)]: CHEBI:58349; formula C21H25N7O17P3, charge -3; SMILES NC(=O)c1ccc[n+]([C@@H]2O[C@H](COP(=O)([O-])OP(=O)([O-])OC[C@H]3O[C@@H](n4cnc5c(N)ncnc54)[C@H](OP(=O)([O-])[O-])[C@@H]3O)[C@@H](O)[C@H]2O)c1
- H2O [water]: CHEBI:15377; formula H2O, charge 0; SMILES O
Right side:
- 2-methylbutanal: CHEBI:16182; formula C5H10O, charge 0; SMILES CCC(C)C=O
- NH4(+) [ammonium]: CHEBI:28938; formula H4N, charge 1; SMILES [NH4+]
- NADPH [NADPH(4−)]: CHEBI:57783; formula C21H26N7O17P3, charge -4; SMILES NC(=O)C1=CN([C@@H]2O[C@H](COP(=O)([O-])OP(=O)([O-])OC[C@H]3O[C@@H](n4cnc5c(N)ncnc54)[C@H](OP(=O)([O-])[O-])[C@@H]3O)[C@@H](O)[C@H]2O)C=CC1
- H(+) [hydron]: CHEBI:15378; formula H, charge 1; SMILES [H+]
Reaction SMILES (left to right): [H]C([NH3+])C(C)CC.NC(=O)C1=CC=C[N+]([C@@H]2O[C@H](COP(=O)([O-])OP(=O)([O-])OC[C@H]3O[C@@H](N4C=NC5=C4N=CN=C5N)[C@H](OP(=O)([O-])[O-])[C@@H]3O)[C@@H](O)[C@H]2O)=C1.[H]O[H]>>[H]C(=O)C(C)CC.[H][N+]([H])([H])[H].NC(=O)C1=CN([C@@H]2O[C@H](COP(=O)([O-])OP(=O)([O-])OC[C@H]3O[C@@H](N4C=NC5=C4N=CN=C5N)[C@H](OP(=O)([O-])[O-])[C@@H]3O)[C@@H](O)[C@H]2O)C=CC1.[H+]
Status: approved, chemically balanced.
Comment: Published in: Mayol, O., Bastard, K., Beloti, L., Frese, A., Turkenburg, J.P., Petit, J.L., Mariage, A., Debard, A., Pellouin, V., Perret, A., de Berardinis, V., Zaparucha, A., Grogan, G. and Vergne-Vaxelaire, C. A family of native amine dehydrogenases for the asymmetric reductive amination of ketones. Nature Catalysis 2 (2019) 324–333. DOI:10.1038/s41929-019-0249-z
